Reaction: H2O + 1,2-Diacyl-sn-glycerol 3-phosphate <-> Phosphate + 1,2-Diacyl-sn-glycerol (SABIO-RK)